Pathway: hydrogen sulfide biosynthesis
Organism: Clostridium acetobutylicum (strain ATCC 824 / DSM 792 / JCM 1419 / IAM 19013 / LMG 5710 / NBRC 13948 / NRRL B-527 / VKM B-1787 / 2291 / W)

Class: Sulfur metabolism

Sub-pathway: sulfite from sulfate
Step 2 of 3: Adenylyl-sulfate kinase, gene cysC (CA_C0103), UniProt Q97MT8, EC 2.7.1.25
  adenosine 5'-phosphosulfate + ATP = 3'-phosphoadenylyl sulfate + ADP + H(+) [RHEA:24152]
  Evidence for the pathway: by sequence model
